Iron (part 3 of 3)
Rattus norvegicus, Comparative Toxicogenomics Database, MeSH D007501

- [[Isoniazid co-treated with Rifampin co-treated with Pyrazinamide co-treated with Ethambutol] affects iron ion homeostasis] which results in increased abundance of Iron, in Hepatocytes, Cell Line (PMID 36878459)
- [[lipopolysaccharide, Escherichia coli O111 B4 co-treated with Galactosamine] affects iron ion homeostasis] which results in increased abundance of Iron, in Liver (PMID 35838105)
- [Methapyrilene results in decreased iron ion homeostasis] which results in increased abundance of Iron, in Liver (PMID 28935588)
- MIR34A mRNA affects the reaction [[[Cadmium Chloride results in increased abundance of Cadmium] which affects iron ion homeostasis] which results in increased abundance of Iron], in PC12 Cells (PMID 34558789)
- [Potassium Dichromate results in decreased iron ion homeostasis] which results in increased abundance of Iron, in Testis (PMID 36416502)
- purpurin anthraquinone inhibits the reaction [[[lipopolysaccharide, Escherichia coli O111 B4 co-treated with Galactosamine] affects iron ion homeostasis] which results in increased abundance of Iron], in Liver (PMID 35838105)
- SIRT1 protein affects the reaction [[Doxorubicin affects iron ion homeostasis] which results in increased abundance of Iron], in Myocardium, Cell Line (PMID 37030624)
- [sodium arsenite affects iron ion homeostasis] which results in decreased abundance of Iron, in Liver (PMID 37730054)
- [sodium arsenite affects iron ion homeostasis] which results in increased abundance of Iron, in Serum (PMID 32593899, 37730054)
- [sodium arsenite affects iron ion homeostasis] which results in increased abundance of Iron, in Liver (PMID 32593899)
- stevioside inhibits the reaction [[Glycerol affects iron ion homeostasis] which results in increased export of Iron], in Serum (PMID 32737941)
- [Tobacco Smoke Pollution affects iron ion homeostasis] which results in increased abundance of Iron, in Lung (PMID 34787501)
- [Turpentine results in decreased iron ion homeostasis] which results in decreased abundance of Iron, in Serum (PMID 17417667)
- [Turpentine results in decreased iron ion homeostasis] which results in increased abundance of Iron, in Liver (PMID 17417667)
- [Vitamin A deficiency results in decreased iron ion homeostasis] which results in decreased abundance of Iron, in Serum (PMID 22154532)
- [Vitamin A deficiency results in decreased iron ion homeostasis] which results in increased abundance of Iron, in Spleen (PMID 22154532)
- [Zinc deficiency results in decreased iron ion homeostasis] which results in decreased abundance of Iron, in Serum (PMID 24024381)
- [Zinc deficiency results in decreased iron ion homeostasis] which results in increased abundance of Iron, in Liver (PMID 24024381)
- [Zinc results in decreased iron ion homeostasis] which results in decreased abundance of Iron, in Liver (PMID 24024381)
- [Zinc results in decreased iron ion homeostasis] which results in decreased abundance of Iron, in Spleen (PMID 24024381)
- [Zinc results in decreased iron ion homeostasis] which results in decreased abundance of Iron, in Serum (PMID 24024381)
- alpha-Tocopherol inhibits the reaction [[[ferrocene results in increased abundance of Iron] which affects L-ascorbic acid metabolic process] which results in decreased abundance of Ascorbic Acid], in Serum (PMID 20100038)
- [ferrocene results in increased abundance of Iron] which affects L-ascorbic acid metabolic process, in Serum (PMID 20100038)
- [[ferrocene results in increased abundance of Iron] which affects L-ascorbic acid metabolic process] which results in decreased abundance of Ascorbic Acid, in Serum (PMID 20100038)
- Ergothioneine inhibits the reaction [[Iron-Dextran Complex results in increased abundance of Iron] which results in increased L-aspartate:2-oxoglutarate aminotransferase activity], in Serum (PMID 33580994)
- [Iron-Dextran Complex results in increased abundance of Iron] which results in increased L-aspartate:2-oxoglutarate aminotransferase activity, in Serum (PMID 32828744, 33580994)
- Iron results in increased L-aspartate:2-oxoglutarate aminotransferase activity, in Serum (PMID 35247364)
- leonurine inhibits the reaction [Iron results in increased L-aspartate:2-oxoglutarate aminotransferase activity], in Serum (PMID 35247364)
- taxifolin inhibits the reaction [[Iron-Dextran Complex results in increased abundance of Iron] which results in increased L-aspartate:2-oxoglutarate aminotransferase activity], in Serum (PMID 32828744)
- Iron results in increased leukocyte migration involved in inflammatory response, in Urinary Bladder (PMID 35498220)
- Ergothioneine inhibits the reaction [[[Iron-Dextran Complex results in increased abundance of Iron] which affects lipid catabolic process] which results in increased abundance of Malondialdehyde], in Liver (PMID 33580994)
- [Iron-Dextran Complex results in increased abundance of Iron] which affects lipid catabolic process, in Liver (PMID 32828744, 33580994)
- [[Iron-Dextran Complex results in increased abundance of Iron] which affects lipid catabolic process] which results in increased abundance of Malondialdehyde, in Liver (PMID 32828744, 33580994)
- taxifolin inhibits the reaction [[[Iron-Dextran Complex results in increased abundance of Iron] which affects lipid catabolic process] which results in increased abundance of Malondialdehyde], in Liver (PMID 32828744)
- [teferrol results in increased abundance of Iron] which affects lipid catabolic process, in Brain (PMID 35307918)
- [[teferrol results in increased abundance of Iron] which affects lipid catabolic process] which results in increased abundance of Malondialdehyde, in Brain (PMID 35307918)
- [Zinc co-treated with Iron co-treated with Calcium] inhibits the reaction [lead acetate results in increased lipid oxidation], in Heart (PMID 22534743)
- [Iron-Dextran Complex results in increased abundance of Iron] which results in increased lymphocyte migration, in Liver (PMID 32828744)
- taxifolin inhibits the reaction [[Iron-Dextran Complex results in increased abundance of Iron] which results in increased lymphocyte migration], in Liver (PMID 32828744)
- 6-hydroxy-2,5,7,8-tetramethylchroman-2-carboxylic acid inhibits the reaction [Iron results in increased membrane lipid catabolic process], in Cerebral Cortex (PMID 10802221)
- allyl sulfide promotes the reaction [[Quercetin co-treated with Iron] results in increased membrane lipid catabolic process], in Liver (PMID 1756517)
- alpha-Tocopherol inhibits the reaction [Doxorubicin promotes the reaction [[NADP co-treated with Iron] results in increased membrane lipid catabolic process]], in Microsomes, Liver (PMID 3169265)
- alpha-Tocopherol inhibits the reaction [[Iron co-treated with Ascorbic Acid] results in increased membrane lipid catabolic process], in Brain, Synaptosomes (PMID 11551671)
- alpha-Tocopherol inhibits the reaction [[Iron co-treated with Ascorbic Acid] results in increased membrane lipid catabolic process], in Testis, Microsomes (PMID 18758914)
- alpha-Tocopherol inhibits the reaction [[Iron co-treated with Ascorbic Acid] results in increased membrane lipid catabolic process], in Testis, Mitochondria (PMID 18758914)
- Aspirin inhibits the reaction [Iron results in increased membrane lipid catabolic process], in Liver (PMID 7981976)
- beta Carotene inhibits the reaction [Doxorubicin promotes the reaction [[NADP co-treated with Iron] results in increased membrane lipid catabolic process]], in Microsomes, Liver (PMID 3169265)
- Butylated Hydroxytoluene inhibits the reaction [[Iron co-treated with Ascorbic Acid] results in increased membrane lipid catabolic process], in Brain, Synaptosomes (PMID 11551671)
- CAT protein inhibits the reaction [[Indomethacin co-treated with Iron co-treated with Hydrogen Peroxide] results in increased membrane lipid catabolic process], in Liver, Microsomes (PMID 12093485)
- Deferoxamine inhibits the reaction [[Indomethacin co-treated with Iron co-treated with Hydrogen Peroxide] results in increased membrane lipid catabolic process], in Liver, Microsomes (PMID 12093485)
- Deferoxamine inhibits the reaction [Iron results in increased membrane lipid catabolic process], in Brain, Synaptosomes (PMID 3390189)
- Deferoxamine inhibits the reaction [Iron results in increased membrane lipid catabolic process], in Liver (PMID 8900298)
- Deferoxamine inhibits the reaction [Iron results in increased membrane lipid catabolic process], in Brain (PMID 11165868)
- Deferoxamine inhibits the reaction [[Quinolinic Acid co-treated with Iron] affects membrane lipid catabolic process], in Cerebrum (PMID 9017671)
- Deoxyribose inhibits the reaction [[tert-Butylhydroperoxide co-treated with Iron] results in increased membrane lipid catabolic process], in Hepatocytes (PMID 1417959)
- Doxorubicin promotes the reaction [[NADP co-treated with Iron] results in increased membrane lipid catabolic process], in Microsomes, Liver (PMID 3169265)
- Glutathione inhibits the reaction [Iron results in increased membrane lipid catabolic process], in Cerebral Cortex (PMID 10802221)
- Glutathione inhibits the reaction [[Quercetin co-treated with Iron] results in increased membrane lipid catabolic process], in Liver (PMID 1756517)
- [Indomethacin co-treated with Iron co-treated with Hydrogen Peroxide] results in increased membrane lipid catabolic process, in Liver, Microsomes (PMID 12093485)
- Indomethacin inhibits the reaction [Iron results in increased membrane lipid catabolic process], in Brain (PMID 12603077)
- Iron affects the reaction [[Daunorubicin co-treated with NADP] results in increased membrane lipid catabolic process], in Liver, Microsomes (PMID 2543512)
- Iron affects the reaction [[Doxorubicin co-treated with NADP] results in increased membrane lipid catabolic process], in Liver, Microsomes (PMID 2543512)
- Iron affects the reaction [[Epirubicin co-treated with NADP] results in increased membrane lipid catabolic process], in Liver, Microsomes (PMID 2543512)
- [Iron co-treated with Ascorbic Acid] results in increased membrane lipid catabolic process, in Brain, Synaptosomes (PMID 11551671)
- [Iron co-treated with Ascorbic Acid] results in increased membrane lipid catabolic process, in Testis, Microsomes (PMID 12531249, 18758914)
- [Iron co-treated with Ascorbic Acid] results in increased membrane lipid catabolic process, in Testis, Mitochondria (PMID 12531249, 18758914)
- [Iron co-treated with tert-Butylhydroperoxide] results in increased membrane lipid catabolic process, in Hepatocytes (PMID 1417959)
- Iron promotes the reaction [Zinc results in increased membrane lipid catabolic process], in Substantia Nigra (PMID 11165868)
- Iron results in increased membrane lipid catabolic process, in Microsomes, Liver (PMID 1697820)
- Iron results in increased membrane lipid catabolic process, in Brain (PMID 11165868, 12603077, 9644725)
- Iron results in increased membrane lipid catabolic process, in Brain, Synaptosomes (PMID 3390189)
- Iron results in increased membrane lipid catabolic process, in Liver (PMID 7981976, 8900298)
- Iron results in increased membrane lipid catabolic process, in Hepatocytes (PMID 1417959)
- Iron results in increased membrane lipid catabolic process, in Corpus Striatum (PMID 10802221)
- Iron results in increased membrane lipid catabolic process, in Cerebral Cortex (PMID 10802221)
- Manganese inhibits the reaction [[tert-Butylhydroperoxide co-treated with Iron] results in increased membrane lipid catabolic process], in Hepatocytes (PMID 1417959)
- Mannitol inhibits the reaction [[Quercetin co-treated with Iron] results in increased membrane lipid catabolic process], in Liver (PMID 1756517)
- Mannitol inhibits the reaction [[tert-Butylhydroperoxide co-treated with Iron] results in increased membrane lipid catabolic process], in Hepatocytes (PMID 1417959)
- Melatonin inhibits the reaction [[Iron co-treated with Ascorbic Acid] results in increased membrane lipid catabolic process], in Testis, Microsomes (PMID 12531249, 18758914)
- Melatonin inhibits the reaction [[Iron co-treated with Ascorbic Acid] results in increased membrane lipid catabolic process], in Testis, Mitochondria (PMID 12531249, 18758914)
- Melatonin inhibits the reaction [Iron results in increased membrane lipid catabolic process], in Corpus Striatum (PMID 10802221)
- Melatonin inhibits the reaction [Iron results in increased membrane lipid catabolic process], in Cerebral Cortex (PMID 10802221)
- N-acetylserotonin inhibits the reaction [[Iron co-treated with Ascorbic Acid] results in increased membrane lipid catabolic process], in Testis, Microsomes (PMID 18758914)
- N-acetylserotonin inhibits the reaction [[Iron co-treated with Ascorbic Acid] results in increased membrane lipid catabolic process], in Testis, Mitochondria (PMID 18758914)
- [NADP co-treated with Iron] results in increased membrane lipid catabolic process, in Microsomes, Liver (PMID 3169265)
- potassium phosphate promotes the reaction [Deferoxamine inhibits the reaction [Iron results in increased membrane lipid catabolic process]], in Brain, Synaptosomes (PMID 3390189)
- Propyl Gallate inhibits the reaction [Iron results in increased membrane lipid catabolic process], in Microsomes, Liver (PMID 1697820)
- [Quercetin co-treated with Iron] results in increased membrane lipid catabolic process, in Liver (PMID 1756517)
- [Quinolinic Acid co-treated with Iron] affects membrane lipid catabolic process, in Cerebrum (PMID 9017671)
- SOD1 protein inhibits the reaction [[Indomethacin co-treated with Iron co-treated with Hydrogen Peroxide] results in increased membrane lipid catabolic process], in Liver, Microsomes (PMID 12093485)
- Sodium Chloride inhibits the reaction [Deferoxamine inhibits the reaction [Iron results in increased membrane lipid catabolic process]], in Brain, Synaptosomes (PMID 3390189)
- vanillin inhibits the reaction [Iron results in increased membrane lipid catabolic process], in Microsomes, Liver (PMID 1697820)
- Vitamin A inhibits the reaction [Doxorubicin promotes the reaction [[NADP co-treated with Iron] results in increased membrane lipid catabolic process]], in Microsomes, Liver (PMID 3169265)
- [sodium arsenite results in decreased metal ion homeostasis] which results in increased abundance of Iron, in Spleen (PMID 28007638)
- [Zinc co-treated with Iron co-treated with Calcium] inhibits the reaction [lead acetate results in decreased mitochondrial electron transport, succinate to ubiquinone], in Heart (PMID 22534743)
- [[Zinc co-treated with Copper co-treated with Manganese co-treated with Potassium Dichromate co-treated with Nickel co-treated with Cadmium co-treated with Lead co-treated with Mercury] affects monoatomic ion homeostasis] which results in decreased abundance of Iron, in Serum (PMID 30090589)
- [Iron-Dextran Complex results in increased abundance of Iron] which results in increased necrotic cell death, in Liver (PMID 32828744)
- taxifolin inhibits the reaction [[Iron-Dextran Complex results in increased abundance of Iron] which results in increased necrotic cell death], in Liver (PMID 32828744)
- [Quercetin binds to Iron] which results in increased negative regulation of iron ion transmembrane transport, in Duodenum, Intestinal Mucosa (PMID 25058155)
- allyl sulfide inhibits the reaction [Ascorbic Acid promotes the reaction [Iron results in increased positive regulation of DNA catabolic process]], in Liver, Cell Nucleus (PMID 1764212)
- Ascorbic Acid promotes the reaction [Iron results in increased positive regulation of DNA catabolic process], in Liver, Cell Nucleus (PMID 1764212)
- Bleomycin promotes the reaction [Iron results in increased positive regulation of DNA catabolic process], in Liver, Cell Nucleus (PMID 1764212)
- CAT protein inhibits the reaction [Ascorbic Acid promotes the reaction [Iron results in increased positive regulation of DNA catabolic process]], in Liver, Cell Nucleus (PMID 1764212)
- Dimethyl Sulfoxide inhibits the reaction [Ascorbic Acid promotes the reaction [Iron results in increased positive regulation of DNA catabolic process]], in Liver, Cell Nucleus (PMID 1764212)
- Dimethyl Sulfoxide inhibits the reaction [Bleomycin promotes the reaction [Iron results in increased positive regulation of DNA catabolic process]], in Liver, Cell Nucleus (PMID 1764212)
- Glutathione promotes the reaction [Bleomycin promotes the reaction [Iron results in increased positive regulation of DNA catabolic process]], in Liver, Cell Nucleus (PMID 1764212)
- [[Iron co-treated with Ascorbic Acid] results in increased abundance of Reactive Oxygen Species] which results in increased positive regulation of DNA catabolic process, in Liver, Cell Nucleus (PMID 1764212)
- [[Iron co-treated with Ascorbic Acid] results in increased positive regulation of reactive oxygen species biosynthetic process] which results in increased positive regulation of DNA catabolic process, in Liver, Cell Nucleus (PMID 1764212)
- [[Iron co-treated with Bleomycin] results in increased abundance of Reactive Oxygen Species] which results in increased positive regulation of DNA catabolic process, in Liver, Cell Nucleus (PMID 1764212)
- [[Iron co-treated with Bleomycin] results in increased positive regulation of reactive oxygen species biosynthetic process] which results in increased positive regulation of DNA catabolic process, in Liver, Cell Nucleus (PMID 1764212)
- [Iron results in increased abundance of Reactive Oxygen Species] which results in increased positive regulation of DNA catabolic process, in Liver, Cell Nucleus (PMID 1764212)
- Iron results in increased positive regulation of DNA catabolic process, in Liver, Cell Nucleus (PMID 1764212)
- [Iron results in increased positive regulation of reactive oxygen species biosynthetic process] which results in increased positive regulation of DNA catabolic process, in Liver, Cell Nucleus (PMID 1764212)
- [Zinc co-treated with Iron co-treated with Calcium] inhibits the reaction [lead acetate results in decreased positive regulation of glutathione peroxidase activity], in Heart (PMID 22534743)
- Iron results in increased positive regulation of protein localization to plasma membrane, in Liver, Cell Line, Tumor (PMID 22898811)
- Ergothioneine inhibits the reaction [[[Iron-Dextran Complex results in increased abundance of Iron] which affects protein import into nucleus] which affects the import of RELA protein], in Liver (PMID 33580994)
- Iron affects protein import into nucleus, in Liver (PMID 35247364)
- [Iron affects protein import into nucleus] which results in increased import of NFE2L2 protein, in Liver (PMID 35247364)
- [Iron affects protein import into nucleus] which results in increased import of RELA protein, in Liver (PMID 35247364)
- [Iron-Dextran Complex results in increased abundance of Iron] which affects protein import into nucleus, in Liver (PMID 33580994)
- [[Iron-Dextran Complex results in increased abundance of Iron] which affects protein import into nucleus] which affects the import of RELA protein, in Liver (PMID 33580994)
- leonurine inhibits the reaction [[Iron affects protein import into nucleus] which results in increased import of RELA protein], in Liver (PMID 35247364)
- Ergothioneine inhibits the reaction [[Iron-Dextran Complex results in increased abundance of Iron] which results in increased protein oxidation], in Liver (PMID 33580994)
- [Iron-Dextran Complex results in increased abundance of Iron] which results in increased protein oxidation, in Liver (PMID 32828744, 33580994)
- taxifolin inhibits the reaction [[Iron-Dextran Complex results in increased abundance of Iron] which results in increased protein oxidation], in Liver (PMID 32828744)
- Iron deficiency affects the reaction [Norepinephrine results in increased regulation of blood pressure], in Blood Vessels (PMID 11818034)
- Iron deficiency affects regulation of heart rate, in Heart (PMID 11818034)
- Iron deficiency results in increased regulation of organ growth, in Heart (PMID 11818034)
- Iron promotes the reaction [Zinc results in increased response to oxidative stress], in Substantia Nigra (PMID 11165868)
- Iron results in increased response to oxidative stress, in Muscle, Skeletal (PMID 1528723)
- [bisphenol A analog affects response to stress] which results in increased abundance of Iron, in Serum (PMID 35427877)
- [bisphenol A analog affects response to stress] which results in increased abundance of Iron, in Testis (PMID 35427877)
- Ergothioneine inhibits the reaction [[Iron-Dextran Complex results in increased abundance of Iron] which results in decreased superoxide dismutase activity], in Liver (PMID 33580994)
- [Iron-Dextran Complex results in increased abundance of Iron] which results in decreased superoxide dismutase activity, in Liver (PMID 33580994)
- Iron results in decreased superoxide dismutase activity, in Liver (PMID 35247364)
- leonurine inhibits the reaction [Iron results in decreased superoxide dismutase activity], in Liver (PMID 35247364)
- [teferrol results in increased abundance of Iron] which results in increased superoxide dismutase activity, in Brain (PMID 35307918)
- Iron deficiency results in increased vasodilation, in Arteries (PMID 11818034)
- [[Carbon Monoxide results in decreased xenobiotic catabolic process] which results in decreased degradation of 3,5,5-trimethylhexanoylferrocene] which results in decreased abundance of Iron, in Liver, Microsomes (PMID 9929512)
- [[NADP results in increased xenobiotic catabolic process] which results in increased degradation of 3,5,5-trimethylhexanoylferrocene] which results in increased abundance of Iron, in Liver, Microsomes (PMID 9929512)
- [[Oxygen results in increased xenobiotic catabolic process] which results in increased degradation of 3,5,5-trimethylhexanoylferrocene] which results in increased abundance of Iron, in Liver, Microsomes (PMID 9929512)
- [[Phenobarbital results in increased xenobiotic catabolic process] which results in increased degradation of 3,5,5-trimethylhexanoylferrocene] which results in increased abundance of Iron, in Liver, Microsomes (PMID 9929512)
- [[Piperonyl Butoxide results in decreased xenobiotic catabolic process] which results in decreased degradation of 3,5,5-trimethylhexanoylferrocene] which results in decreased abundance of Iron, in Liver, Microsomes (PMID 9929512)
